Monoterpenols (cpd27534) in ModelSEED biochemistry

Synonyms: a monoterpenol; an oxygenated monoterpene

MetaCyc Monoterpenols

Formed in:
- H2O + Monoterpenyl-Diphosphates <=> PPi + Monoterpenols (rxn20207, EC 3.1.7.3)
Consumed in:
- Acetyl-CoA + Monoterpenols <=> CoA + Monoterpenol-Acetate-Esters (rxn20206, EC 2.3.1.69)